Pathway figure: Toll-like receptor signaling pathways
Paper: The Immunological Basis of Inflammatory Bowel Disease. Francesca A. R. Silva, et al. Gastroenterol Res Pract. 2016;2016:2097274. PMC5192315, F2
Text mining of the figure suggests these Homo sapiens genes: TOLLIP, IRAK1, TRAF6, ECSIT, TK1, RELA, IL16, TLR4, MYD88, TIRAP, TLR2

Caption: Toll-like receptor signaling pathways. LPS: lipopolysaccharide; CD14: cluster of differentiation 14; MD-2: lymphocyte antigen 96; TLR: toll-like receptor; TRIF: TIR domain-containing adaptor-inducing IFN-β; TRAM: TRIF-related adaptor molecule; TRAP: tartrate-resistant acid phosphatase; MyD88: myeloid differentiation primary response 88; IRAK4: interleukin-1 receptor-associated kinase 4; IRAKM: interleukin-1 receptor-associated kinase M; IRAK1: interleukin-1 receptor-associated kinase 1; IRAK2: interleukin-1 receptor-associated kinase 2; TOLLIP: toll interacting protein; FADD: Fas-associated protein with death domain; Caspase-8: cysteine-aspartic protease 8; TIRAP: toll-interleukin-1 receptor domain-containing adaptor protein; UBC13: ubiquitin-conjugating enzyme; TRAF6: TNF receptor-associated factor 6; UEV1A: ubiquitin-conjugating enzyme E2 variant 1A; ECSIT: evolutionarily conserved signaling intermediate In toll pathway; IKKγ: nuclear factor kappa-B kinase subunit gamma; IKKβ: nuclear factor kappa-B kinase subunit beta; NEMO: NF-kappa-B essential modulator; IKKα: nuclear factor kappa-B kinase subunit alpha; TK1: thymidine kinase 1; TAB1: TGF-beta activated kinase 1; MKK4/7: mitogen-activated protein kinase kinases 4; JNK: Janus kinase; ub: ubiquinization; ICBα: inhibitor of kappa-B; p65/RELA: nuclear factor NF-kappa-B P65 subunit; NF-kB: nuclear factor kappa-B; IL: interleukin; TNF-α: tumor necrosis factor-alpha.
